# Erythrocytic spectrin
Type: complex
Organism: Homo sapiens
Identifier: SIGNOR-C384
Members: SPTA1, SPTB

Targets:
Erythrocytic spectrin (complex) up-regulates Cell_shape (phenotype) (indirect). PMID 24302288
Erythrocytic spectrin (complex) down-regulates Membrane_disruption (phenotype) (indirect). PMID 24302288
Erythrocytic spectrin (complex) up-regulates F-actin_assembly (phenotype) by binding. PMID 24302288